A human signalling or metabolic network element (an asterisk marks a variant)

[Definition]
Eae -> Tir -> (IRTKS,IRSp53) -> TccP -> WASL -> ARP2/3 -> (ACTB,ACTG1)

[Steps]
1) Eae (eae) activates Tir (tir).
2) Tir activates (IRTKS,IRSp53) (BAIAP2L1, BAIAP2).
3) (IRTKS,IRSp53) activates TccP (tccP).
4) TccP activates WASL.
5) WASL activates ARP2/3 (ACTR2+ACTR3+ARPC1A+ARPC1B+ARPC2+ARPC3+ARPC4+ARPC5+ARPC5L).
6) ARP2/3 activates (ACTB,ACTG1).

[Perturbants]
K12790 (Eae)  eae; intimin
K12784 (Tir)  tir; translocated intimin receptor
K12789 (TccP)  tccP; Tir-cytoskeleton coupling protein

[Genes]
BAIAP2L1; BAR/IMD domain containing adaptor protein 2 like 1 (GeneID 55971)
BAIAP2; BAR/IMD domain containing adaptor protein 2 (GeneID 10458)
WASL; WASP like actin nucleation promoting factor (GeneID 8976)
ACTR2; actin related protein 2 (GeneID 10097)
ACTR3; actin related protein 3 (GeneID 10096)
ARPC1A; actin related protein 2/3 complex subunit 1A (GeneID 10552)
ARPC1B; actin related protein 2/3 complex subunit 1B (GeneID 10095)
ARPC2; actin related protein 2/3 complex subunit 2 (GeneID 10109)
ARPC3; actin related protein 2/3 complex subunit 3 (GeneID 10094)
ARPC4; actin related protein 2/3 complex subunit 4 (GeneID 10093)
ARPC5; actin related protein 2/3 complex subunit 5 (GeneID 10092)
ARPC5L; actin related protein 2/3 complex subunit 5 like (GeneID 81873)
ACTB; actin beta (GeneID 60)
ACTG1; actin gamma 1 (GeneID 71)

This network is Escherichia Eae/Tir/TccP to Actin signaling pathway.
KEGG network element N01094, Homo sapiens
Type: Pathogen

[Network maps]
Pathogenic Escherichia coli (nt06180)

[Pathways]
Pathogenic Escherichia coli infection (hsa05130)

[Diseases]
Enterohemorrhagic Escherichia coli (EHEC) infection (H00277)
Enteropathogenic Escherichia coli (EPEC) infection (H00278)

[References]
Lai Y et al. Intimate host attachment: enteropathogenic and enterohaemorrhagic Escherichia coli. Cell Microbiol 15:1796-808 (2013) doi:10.1111/cmi.12179
